Organism: Homo sapiens
EC: 1.1.1.145; 5.3.3.1

Reactions catalysed:
Cortisol + NADH + Hydrogen Ion <=> 11b,17a,21-Trihydroxypreg-nenolone + NAD

Function:
3-beta-HSD is a bifunctional enzyme, that catalyzes the oxidative conversion of Delta(5)-ene-3-beta-hydroxy steroid, and the oxidative conversion of ketosteroids. The 3-beta-HSD enzymatic system plays a crucial role in the biosynthesis of all classes of hormonal steroids.

Enzyme or complex: 3 beta-hydroxysteroid dehydrogenase/Delta 5-->4-isomerase type 2 (HSD3B2, UniProt P26439)